MTCP1NB: innate immunity interactions
Curated in InnateDB. Organism: Homo sapiens.

- AKT2 interacts with MTCP1NB (physical association). nuclear magnetic resonance, PMID 15169787